Type: peptide

Targets:
- BB1 receptor [NMBR] (antagonist; pIC50 6.2-6.6; human; PMID 19463875)
- BB1 receptor [Nmbr] (antagonist; pIC50 6.0; rat; PMID 7901752)
- BB1 receptor [Nmbr] (antagonist; pKi 6.7-7.2; rat; PMID 10454496)
- BB2 receptor [GRPR] (antagonist; pIC50 5.3-5.6; human; PMID 19463875)
- BB2 receptor [Grpr] (antagonist; pKi 5.0; rat; PMID 10353842)
- BB2 receptor [GRPR] (antagonist; pKi 6.7-6.8; human; PMID 10454496)
- BB3 receptor [BRS3] (antagonist; pIC50 5.6; human; PMID 9325344, 9765358, 9593699)

Ligand: D-Nal-Cys-Tyr-D-Trp-Lys-Val-Cys-Nal-NH2